MltA-interacting protein (mipA, b1782, UniProt P0A908)

Organism: Escherichia coli K-12 MG1655
General function: peptidoglycan biosynthetic process
Specific function: May serve as a scaffold protein required for the formation of a complex with MrcB/PonB and MltA, this complex could play a role in enlargement and septation of the murein sacculus.

Gene Ontology
Function: cell outer membrane; peptidoglycan biosynthetic process; protein binding, bridging